MNXR149993: R07573

Reaction: all-trans-adonixanthin = all-trans-(3S,3'S)-astaxanthin
Not balanced or not checked.
Compounds:
- all-trans-adonixanthin (MNXM3897; chebi:80217), C40H54O3, charge 0, SMILES CC1=C(/C=C/C(C)=C/C=C/C(C)=C/C=C/C=C(C)/C=C/C=C(C)/C=C/C2=C(C)C(=O)[C@@H](O)CC2(C)C)C(C)(C)C[C@H](O)C1
- all-trans-(3S,3'S)-astaxanthin (MNXM4475; chebi:40968), C40H52O4, charge 0, SMILES CC1=C(/C=C/C(C)=C/C=C/C(C)=C/C=C/C=C(C)/C=C/C=C(C)/C=C/C2=C(C)C(=O)[C@@H](O)CC2(C)C)C(C)(C)C[C@H](O)C1=O

The same reaction in each source database:
- ModelSEED rxn07404 (R07573): Adonixanthin = Astaxanthin
